A pathway in Homo sapiens.

Interactions (the order is not curated; it follows the arrows of the diagram):
1. del13q inhibits (MIR15A, MIR16-1) (PMID 21205967)
2. (MIR15A, MIR16-1) inhibits TP53
3. (MIR15A, MIR16-1) inhibits BCL2
4. (MIR15A, MIR16-1) inhibits MCL1 (ADAMTSL4-AS1)
5. TP53 leads to (MIR34A, MIR34B, MIR34C)
6. TP53 leads to (MIR15A, MIR16-1)
7. (MIR34A, MIR34B, MIR34C) inhibits ZAP70
8. del17p inhibits TP53
9. del11q inhibits (MIR34A, MIR34B, MIR34C) (PMID 17488487)

Genes and proteins (9): ZAP70, BCL2, TP53, MIR34A, MIR34B, MIR34C, MIR15A, MIR16-1, ADAMTSL4-AS1

Pathway name: MicroRNA network associated with chronic lymphocytic leukemia
Homo sapiens pathway, WikiPathways WP4399
Classified as: chronic lymphocytic leukemia; B cell; altered p53 signaling pathway

MicroRNA network associated with chronic lymphocytic leukemia (CLL). The pink interactions represent effects of deletions/mutations. The mir15/16-p53 feedback circuit was originally described in Fabbri et al.

Diagram labels: Legend; Effect of deletion/mutation; Indolent CLL; Aggressive CLL; B cell
References:
- Ciccone M et al. (2016) MicroRNAs in Chronic Lymphocytic Leukemia: An Old Disease with New Genetic Insights. Microrna. PMID 27568792
- Fabbri M et al. (2011) Association of a microRNA/TP53 feedback circuitry with pathogenesis and outcome of B-cell chronic lymphocytic leukemia. JAMA. PMID 21205967
- Auer RL et al. (2007) The 13q and 11q B-cell chronic lymphocytic leukaemia-associated regions derive from a common ancestral region in the zebrafish. Br J Haematol. PMID 17488487